Beta-1,4-galactosyltransferase 1 (gene B4GALT1, UniProt P08037, BMDBP00604)

Organism: Bos taurus
Type: enzyme
EC: 2.4.1.-, 2.4.1.38, 2.4.1.22, 2.4.1.90, 2.4.1.275
General function: Involved in alpha-tubulin binding
Specific function: The Golgi complex form catalyzes the production of lactose in the lactating mammary gland and could also be responsible for the synthesis of complex-type N-linked oligosaccharides in many glycoproteins as well as the carbohydrate moieties of glycolipids.; FUNCTION: The cell surface form functions as a recognition molecule during a variety of cell to cell and cell to matrix interactions, as those occurring during development and egg fertilization, by binding to specific oligosaccharide ligands on opposing cells or in the extracellular matrix.

Reactions:
Uridine diphosphategalactose + D-Glucose => Uridine 5'-diphosphate + Alpha-Lactose
D-Glucose + Uridine diphosphategalactose => Uridine 5'-diphosphate + Alpha-Lactose

Pathways:
Protein glycosylation; Protein modification

Associated metabolites:
D-Glucose; Alpha-Lactose; N-Acetyl-D-glucosamine; Uridine diphosphategalactose; Manganese; N-Acetyllactosamine; Chitin; UDP-L-rhamnose